The Mitochondrial Cytochrome c Oxidase Assembly Protein, COX20 (COX20) Family (TC 8.A.182)

Transporter Classification Database family. Class 8: Accessory Factors Involved in Transport; subclass 8.A: Auxiliary transport proteins.

The Mitochondrial Cytochrome c Oxidase Assembly Protein, COX20 (COX20) Family Cox20 is essential for the assembly of the mitochondrial respiratory chain complex IV (cytochrome c oxidase (Szklarczyk et al. 2013). It acts as a chaperone in the early steps of cytochrome c oxidase subunit II maturation, stabilizing the newly synthesized protein and presenting it to metallochaperones SCO1/2 which in turn facilitate the incorporation of the mature MT-CO2/COX2 into the assembling holoenzyme (Bourens et al. 2014). Bi-allelic loss of function variants in COX20 gene causes autosomal recessive sensory neuronopathy (Dong et al. 2021).